MNXR134333: (-)-borneol:NAD+ oxidoreductase

Reaction: NADH (MNXM10) + (1S,4S)-camphor (MNXM1108054) + H(+) (MNXM1) = borneol (MNXM44588) + NAD(+) (MNXM8)
Mass and charge balanced.
Compounds:
- NADH (MNXM10; chebi:57945), C21H27N7O14P2, charge -2, SMILES NC(=O)C1=CN([C@@H]2O[C@H](COP(=O)([O-])OP(=O)([O-])OC[C@H]3O[C@@H](N4C=NC5=C4N=CN=C5N)[C@H](O)[C@@H]3O)[C@@H](O)[C@H]2O)C=CC1
- (1S,4S)-camphor (MNXM1108054; chebi:15397), C10H16O, charge 0, SMILES CC1(C)[C@H]2CC[C@]1(C)C(=O)C2
- H(+) (MNXM1; mnx:PROTON), H, charge 1, SMILES [H+]
- borneol (MNXM44588; chebi:28093), C10H18O, charge 0, SMILES CC1(C)C2CCC1(C)C(O)C2
- NAD(+) (MNXM8; chebi:57540), C21H26N7O14P2, charge -1, SMILES NC(=O)C1=CC=C[N+]([C@@H]2O[C@H](COP(=O)([O-])OP(=O)([O-])OC[C@H]3O[C@@H](N4C=NC5=C4N=CN=C5N)[C@H](O)[C@@H]3O)[C@@H](O)[C@H]2O)=C1
EC numbers: 1.1.1.227 ((-)-borneol dehydrogenase)

The same reaction in each source database:
- Rhea 68828: borneol + NAD(+) = camphor + NADH + H(+)
- ModelSEED rxn02111 ((-)-borneol:NAD+ oxidoreductase; (-)-borneol dehydrogenase; R02945): NAD + Borneol = NADH + H+ + (-)-Camphor
